Organism: Homo sapiens
Source: HGNC, mainclass

Members (3):
B3GAT1, B3GAT2, B3GAT3

Category: Beta-1,3-glucuronyltransferases